EC 1.1.1.296: dihydrocarveol dehydrogenase (BRENDA)
Reaction: menth-8-en-2-ol + NAD+ = menth-8-en-2-one + NADH + H+
Class: Oxidoreductases > Acting on the CH-OH group of donors > With NAD+ or NADP+ as acceptor
KEGG pathways: Limonene and pinene degradation
MetaCyc pathways: (4R)-carveol and (4R)-dihydrocarveol degradation; (4S)-carveol and (4S)-dihydrocarveol degradation

van der Werf, M.J.; Boot, A.M. Metabolism of carveol and dihydrocarveol in Rhodococcus erythropolis DCL14 (2000), Microbiology, 146, 1129-1141.
Organisms: Rhodococcus erythropolis, Rhodococcus erythropolis DCL14
Protein: NAD+-dependent dihydrocarveol dehydrogenase activity is high in carveol- and dihydrocarveol grown cells [Rhodococcus erythropolis, Rhodococcus erythropolis DCL14]
Substrates and products: (1R,2R,4R)-dihydrocarveol + NAD+ -> (1R,4R)-dihydrocarvone + NADH + H+ [Rhodococcus erythropolis, Rhodococcus erythropolis DCL14]; (1R,2S,4R)-neo-dihydrocarveol + NAD+ -> (1R,4R)-dihydrocarvone + NADH + H+ [Rhodococcus erythropolis, Rhodococcus erythropolis DCL14]; (1S,2R,4R)-neoisodihydrocarveol + NAD+ -> (1S,4R)-iso-dihydrocarvone + NADH + H+ [Rhodococcus erythropolis, Rhodococcus erythropolis DCL14]; (1S,2S,4R)-iso-dihydrocarveol + NAD+ -> (1S,4R)-iso-dihydrocarvone + NADH + H+ [Rhodococcus erythropolis, Rhodococcus erythropolis DCL14]